Curated chemical-gene interactions, Comparative Toxicogenomics Database
Organism: Rattus norvegicus

The compound results in increased expression of protein:
- Fos (PMID 10904129)

Compound: amfonelic acid (MeSH C006486)
